# Palmitoleoyl-myristoyl-KDO2-lipid A
KEGG compound C21991
Also called: (KDO)2-(palmitoleoyl-myristoyl)-lipid A; Cold adapted KDO2-lipid A

## Properties
Formula: C114H208N2O39P2
Exact mass: 2291.3829
Mol weight: 2292.80

## Reactions
Tetradecanoyl-[acp] + (9Z)-Hexadec-9-enoyl-KDO2-lipid IV(A) <=> Palmitoleoyl-myristoyl-KDO2-lipid A + Acyl-carrier protein (R12197, EC 2.3.1.243)

## Pathways
Lipopolysaccharide biosynthesis (map00540)

## Classification
Lipids > SL  Saccharolipids > SL02 Acylaminosugar glycans

## Cross-references
PubChem: 384585052
